# LPAR3-S1PR2 complex

Organism: Homo sapiens
Source: CORUM
Cell line: HEK293 cells
Purification: beta galactosidase complementation
Reference: PMID 17023202

G protein coupled receptors (GPCRs) form homo- and hetero-dimers or -oligomers, which are functionally important. Lysophosphatidic acid (LPA) and sphingosine-1-phosphate (S1P) are bioactive lysophopholipids involved in diverse biological processes. The study examined homo- and hetero-dimerization among three major LPA receptors (LPA(1-3)), three major S1P receptors (S1P(1-3)), as well as OGR1 and GPR4. LPA receptors form homo- and hetero-dimers within the LPA receptor subgroup and hetero-dimers with other receptors (S1P(1-3) and GPR4) (PMID: 17023202).

Subunits (2):
- LPAR3 (lysophosphatidic acid receptor 3): Lysophosphatidic acid receptor 3
- S1PR2 (sphingosine-1-phosphate receptor 2): Sphingosine 1-phosphate receptor 2

Functions: sphingosine-1-phosphate receptor signaling pathway; G protein-coupled receptor signaling pathway; lysophosphatidic acid receptor activity
